Curated chemical-gene interactions, Comparative Toxicogenomics Database
Organism: Poeciliopsis lucida

The compound results in increased activity of protein:
- AHR (PMID 19539049)
- CYP1A (PMID 10696780)

Interactions in context:
- Oxygen deficiency inhibits the reaction [the compound results in increased activity of AHR protein] (PMID 19539049)

Compound: 3,4,5,3',4'-pentachlorobiphenyl (MeSH C023035)
